L-histidine degradation into L-glutamate in Bradyrhizobium sp. (strain BTAi1 / ATCC BAA-1182)

Class: Amino-acid degradation

Sub-pathway: N-formimidoyl-L-glutamate from L-histidine
Step 1 of 3: Histidine ammonia-lyase, gene hutH (BBta_6451), UniProt A5EQB7, EC 4.3.1.3
  L-histidine = trans-urocanate + NH4(+) [RHEA:21232]
  Location: Cytoplasm
  Evidence for the pathway: by sequence model
Step 2 of 3: Urocanate hydratase, gene hutU (BBta_6450), UniProt A5EQB6, EC 4.2.1.49
  4-imidazolone-5-propanoate = trans-urocanate + H2O [RHEA:13101]
  Cofactors: NAD(+)
  Location: Cytoplasm
  Function: Catalyzes the conversion of urocanate to 4-imidazolone-5-propionate.
  Evidence for the pathway: by sequence model
Step 3 of 3: Imidazolonepropionase, gene hutI (BBta_6452), UniProt A5EQB8, EC 3.5.2.7
  4-imidazolone-5-propanoate + H2O = N-formimidoyl-L-glutamate [RHEA:23660]
  Cofactors: Zn(2+), Fe(3+)
  Location: Cytoplasm
  Evidence for the pathway: by sequence model
